Increased, leukocyte activation leads to Activated, gastric ulcer formation
Key event relationship 1545, AOP-Wiki
Upstream event: Increased, leukocyte activation
Downstream event: Activated, gastric ulcer formation

Part of:
- NSAID induced PTGS2 inactivation to gastric ulcer (AOP 228)